Caption: . Proposed in vivo ligand exchange biotransformation pathway of CP.
Paper: Liquid Chromatography Electrospray Ionization Tandem Mass Spectrometric (LC/ESI-MS/MS) Study for the Identification and Characterization of In Vivo Metabolites of Cisplatin in Rat Kidney Cancer Tissues: Online Hydrogen/Deuterium (H/D) Exchange Study. Raju Bandu, et al. PLoS One. 2015;10(8):e0134027. PMC4526507, F2
Pathway figure: Liquid Chromatography Electrospray Ionization Tandem Mass Spectrometric (LC/ESI-MS/MS) Study for the Identification and Characterization of In Vivo Metabolites of Cisplatin in Rat Kidney Cancer Tissues: Online Hydrogen/Deuterium (H/D) Exchange Study
